Organism: Homo sapiens

Steps in order, forming a cycle whose starting point here is arbitrary:

(1) Enzyme-bound ATP is released
ATPase:ATP [mitochondrial inner membrane] + 3 H+ [mitochondrial intermembrane space] -> ATPase [mitochondrial inner membrane] + ATP [mitochondrial matrix] + 3 H+ [mitochondrial matrix]
Catalyst: ATPase:ATP [mitochondrial inner membrane], proton transmembrane transporter activity (active unit: ATPase)
In the last step, the beta subunit is converted to the open form and ATP is released. Passage of protons through the Fo part causes a ring of approximately 10 subunits to rotate. This rotation in turn drives the rotation of the gamma subunits, which forms part of one of the stalks. The gamma subunit moves between the three beta subunits which are held in place by the second stalk which can be regarded as a stator. The polypeptide called OSCP connects the stator stalk to the assembly of alpha and beta subunits. It is this step that is coupled to proton translocation as energy is required to break the strong bond between ATP and the protein.
Where:
  ATPase:ATP = complex of ATPase, ATP
  ATPase = complex of ATPase CF(1), ATP5S tetramer, ATPase CF(0), ATP5PO
  ATPase CF(1) = complex of 3 ATP5F1B, ATP5F1E, ATP5F1C, ATP5F1D, 3 ATP5F1A
  ATP5S tetramer = complex of 4 DMAC2L
  ATPase CF(0) = complex of ATP5MF, 8 ATP synthase subunit c, ATP5PD, ATP5PB, ATP5PF, MT-ATP6, ATP5MG, ATP5MJ, ATP5MK, MT-ATP8, ATP5ME
  ATP synthase subunit c = any of ATP5MC1, ATP5MC2, ATP5MC3
References, PMID: 4517936
Follows, from another pathway: NADH enters the respiratory chain at Complex I; Electron transfer from ubiquinol to cytochrome c of complex III; Electron transfer from reduced cytochrome c to molecular oxygen
Next: step 2
Leads on, in another pathway, to: ADP-ATP translocase maintains a high ADP:ATP ratio in the matrix

(2) ADP and Pi bind to ATPase
ATPase [mitochondrial inner membrane] + Pi [mitochondrial matrix] + ADP [mitochondrial matrix] -> ATPase:ADP:Pi [mitochondrial inner membrane]
The beta subunit has 3 conformations; tight, open and loose. ADP and Pi bind to the subunit in the loose form. On binding, this subunit is converted to the tight configuration.
Where:
  ATPase:ADP:Pi = complex of ATPase, Pi, ADP
References, PMID: 4517936
Follows, from another pathway: ADP-ATP translocase maintains a high ADP:ATP ratio in the matrix
Next: step 3

(3) ATPase synthesizes ATP
ATPase:ADP:Pi [mitochondrial inner membrane] -> ATPase:ATP [mitochondrial inner membrane] + H2O [mitochondrial matrix]
Catalyst: ATPase:ADP:Pi [mitochondrial inner membrane], proton-transporting ATP synthase activity, rotational mechanism (active unit: ATPase) (EC 7.1.2.2)
In the tight configuration, the beta subunit catalyzes the reaction of ADP + Pi to ATP + water. ATP is still tightly bound to the subunit at this stage.
References, PMID: 4517936
Next: step 1

Genes (20): ATP5F1A, ATP5F1B, ATP5F1C, ATP5F1D, ATP5F1E, ATP5MC1, ATP5MC2, ATP5MC3, ATP5ME, ATP5MF, ATP5MG, ATP5MJ, ATP5MK, ATP5PB, ATP5PD, ATP5PF, ATP5PO, ATP6, ATP8, DMAC2L

These steps make up the pathway: Formation of ATP by chemiosmotic coupling
Reactome R-HSA-163210; GO: proton motive force-driven mitochondrial ATP synthesis (GO:0042776)

Part of: Aerobic respiration and respiratory electron transport

The re-entry of protons into the mitochondrial matrix through Complex V causes conformational changes which result in ATP synthesis. Complex V (ATP synthase) is composed of 3 parts; an F1 catalytic core (approx 5 subunits), an F0 membrane proton channel (approx 9 subunits) and two stalks linking F1 to F0. F1 contains three alpha subunits, three beta subunits, and one each of gamma, delta, and epsilon subunits. Each beta subunit contains an active site for ATP synthesis. F0 has at least 9 subunits (a-g, A6L and F6; see Lai et al., 2023; reviewed in Jonckheere et al., 2011).
The mechanism of ATP synthesis by Complex V was predicted by Boyer et al in 1973: ADP and Pi bind to the enzyme resulting in a conformational change. ATP is then synthesized, still bound to the enzyme. Another change in the active site results in the release of free ATP into the matrix. The overall reaction is:
ADP + Pi + H+ + nH+ (intermemb. space) = ATP + H2O + nH+ (matrix)
Mutations in several ATP synthase subunits can lead to different types of mitochondrial complex V deficiency (MC5D; reviewed in Garone et al., 2022; Del Dotto et al., 2024).
References, PMID: 38396915, 37244256, 35330152, 4517936, 21874297